PRC2 (Polycomb repressive complex 2)
Signalling relations curated in SPIKE. Organism: Homo sapiens.
Three PcG proteins, enhancerof zeste 2 (EZH2), embryonic ectoderm development (EED) and suppressor of zeste 12
homolog (SUZ12), comprise the core of the

Complex with members: EZH2, SUZ12, EED, RBBP4
Upstream: H3K27-met activates (+) PRC2 by physical interaction, acting on EED [Margueron 2010, PMID 20300089]
Upstream: KCNQ1OT1 activates (+) PRC2 by physical interaction, acting on SUZ12 [Cheng 2010, PMID 20210320]
Downstream: PRC2 inhibits (-) H3 by methylation, acting on H3C7. Methylation of H3 lysine 27 [Shen 2008, PMID 19026780]
Downstream: PRC2 regulates (effect not stated) H1 by methylation, acting on H1-1 [Kuzmichev 2004, PMID 15099518]
Interacts with: XIST (IP) [PMID 20068231]